UNC13A (Homo sapiens): relations recorded in Comparative Toxicogenomics Database
Pathway Commons computed the links between genes from records about chemicals. Many just mean that two genes share a chemical or a treatment in the cited papers.

UNC13A has its expression controlled by PON1 [PMID 21673326].
UNC13A is affected by Aflatoxin B2 alpha [PMID 30157460]; CGP 52608 [PMID 28238834]; N(alpha)-methyl-L-tryptophan [PMID 31054353]; S-(1,2-dichlorovinyl)-L-cysteine [PMID 35811015]; aflatoxin B1 [PMID 30157460]; benzo[a]pyrene [PMID 27901495]; benzo[e]pyrene [PMID 30157460]; bis(2-ethylhexyl) phthalate [PMID 31163220]; doxorubicin [PMID 29803840]; ethyl methanesulfonate [PMID 23649840]; formaldehyde [PMID 28937961]; methapyrilene [PMID 30157460]; paracetamol [PMID 22230336, 33387578]; silicon dioxide [PMID 23806026, 25895662].
UNC13A is in a complex with RORA.